Organism: Homo sapiens
Source: CollecTRI2 (part 1 of 2)
Regulator class: transcription cofactor
Content: signed links from curated resources and from text mining of abstracts (ExTRI2); counts in brackets are statements of an increase or a decrease

Activated targets (495):
- IBSP: ExTRI2; PMID 32623954
- TRIM63: ExTRI2; PMID 25959868
- MAPK1: ExTRI2 (3 up, 1 down); PMID 26902922, 31849712, 27105908, 26243870
- G6PD: ExTRI2; PMID 36915794
- PROCR: ExTRI2; PMID 35285801
- AMOT: ExTRI2; PMID 36077170
- ERBB3: ExTRI2 (3 up, 0 down); PMID 24558021, 25798835, 27409162, 36476495
- NR4A2 (nuclear receptor subfamily 4 group A member 2): ExTRI2; PMID 30267803
- SHH: ExTRI2 (6 up, 0 down); PMID 34162750, 37315133, 31486675, 22659622
- RET: ExTRI2; PMID 31579087, 23298489
- FGFBP1 (fibroblast growth factor binding protein 1): ExTRI2; PMID 22632819
- IGF2: ExTRI2 (3 up, 0 down); PMID 26725322, 21874045
- MCM7: ExTRI2 (2 up, 0 down); PMID 27797825, 29571247
- FOXO1: ExTRI2; PMID 24525530
- AXL: ExTRI2 (23 up, 1 down); PMID 23298489, 33207077, 27987320, 34659884, 37770003, 36753744, 32589311, 32561850 and 19 more
- LGALS3 (galectin 3): ExTRI2 (8 up, 1 down); PMID 30932177, 33643786, 36701989, 36629913, 37996782, 29136404
- IRF3: ExTRI2; PMID 28481329
- LETM1: ExTRI2; PMID 27556512
- VIM: ExTRI2 (13 up, 1 down); PMID 29758456, 31068306, 28475017, 33194046, 30771899, 31572541, 27034169, 33692844 and 8 more
- CA9: ExTRI2; PMID 34257565
- SMAD1 (SMAD family member 1): ExTRI2 (2 up, 0 down); PMID 19914168, 36418715
- GOT1: ExTRI2; PMID 29661856
- TP73: ExTRI2 (9 up, 2 down); PMID 32773110, 11278685, 21562856, 17110958, 15893728, 33046997, 18701449, 15096513 and 2 more
- MYF6: ExTRI2; PMID 23038772
- CXCL6: ExTRI2; PMID 36383684
- RPS6KA1: ExTRI2; PMID 29104479
- MRAS: ExTRI2; PMID 37277529
- PAX8: ExTRI2; PMID 31494105
- SOX6: ExTRI2, Pavlidis2021; PMID 29511023, 26923596
- RPL23: ExTRI2; PMID 35090376
- MMP24: ExTRI2 (3 up, 0 down); PMID 32093160
- DES: ExTRI2; PMID 31801948
- COL1A2: ExTRI2 (2 up, 0 down); PMID 34004031, 36562471
- EGFR: ExTRI2 (21 up, 0 down); PMID 28791365, 25739674, 28425446, 30021363, 26417066, 35131381, 35718982, 31633304 and 10 more
- YTHDC2: ExTRI2; PMID 34911015
- PHEX: ExTRI2; PMID 32623954
- SFTA1P: ExTRI2; PMID 34845189
- MTOR: ExTRI2 (8 up, 1 down); PMID 33650651, 38159063, 30260707, 28241877, 31789387, 35173685, 31142342, 33314583 and 2 more
- PKM: ExTRI2 (4 up, 0 down); PMID 31076568, 30180863, 34345207, 35000669
- SLC38A1: ExTRI2 (3 up, 0 down); PMID 26389641, 29088718
- PECAM1: ExTRI2; PMID 37273795
- CDX2: ExTRI2 (10 up, 6 down); PMID 35386376, 33292210, 29719081, 34072880, 37295962, 32823612, 29303055, 23791728 and 7 more
- MIR206: ExTRI2 (2 up, 0 down); PMID 26333362
- NPPB: ExTRI2 (2 up, 0 down); PMID 37165917, 37456848
- COL1A1: ExTRI2 (5 up, 0 down); PMID 36069233, 31505040, 31669305, 38075199
- ITGB1: ExTRI2 (2 up, 0 down); PMID 35350840, 27535340, 37920845
- MAP2K5: ExTRI2; PMID 28356344
- SQSTM1 (sequestosome 1): ExTRI2; PMID 33145365
- SOX5: Pavlidis2021; PMID 29511023
- GNL3: ExTRI2; PMID 32481659
- CDH2: ExTRI2 (9 up, 0 down); PMID 37546745, 31068306, 29306996, 30771899, 31572541, 29467248, 33145365, 31220448 and 2 more
- NAIP (NLR family apoptosis inhibitory protein): ExTRI2 (2 up, 0 down); PMID 23994529, 30032281
- MCL1 (MCL1 apoptosis regulator, BCL2 family member): ExTRI2 (4 up, 0 down); PMID 36077170, 28661054, 32646966, 36585863, 30214681, 31900393
- RPL13: ExTRI2; PMID 26902285, 35583302
- FGFR1: ExTRI2 (5 up, 0 down); PMID 29452146, 31963871, 30909436
- PLK1: ExTRI2; PMID 30814111, 32794202
- FN1: ExTRI2 (14 up, 1 down); PMID 30025139, 34598306, 29758456, 32059976, 36350617, 37225012, 30640535, 34012279 and 6 more
- UHMK1 (U2AF homology motif kinase 1): ExTRI2 (2 up, 0 down); PMID 30936457
- MMP13: ExTRI2 (6 up, 3 down); PMID 35697129, 31610061, 28475017, 10529754, 37196128, 37184045, 35347898, 38003658
- LTBP4: ExTRI2 (2 up, 0 down); PMID 35708897
- CXCL3: ExTRI2 (2 up, 0 down); PMID 34521992, 35593740
- IRS2: ExTRI2 (7 up, 0 down); PMID 33570213, 29400692, 29699606, 30988063
- WWC1: ExTRI2, SIGNOR (4 up, 1 down); PMID 21233212, 30121333, 24072042, 27240404, 28041841, 27841855
- RUNX1: ExTRI2; PMID 32032546
- TEK: ExTRI2; PMID 30156429
- SLC1A5: ExTRI2 (2 up, 0 down); PMID 29208682, 37773303
- CCL5 (C-C motif chemokine ligand 5): ExTRI2 (2 up, 0 down); PMID 33009518, 37553567, 32323813
- VEGFC: ExTRI2 (3 up, 0 down); PMID 32796823
- GPX4: ExTRI2 (4 up, 1 down); PMID 36374802, 36182901, 35979359, 37773303, 36817050
- ATG5 (autophagy related 5): ExTRI2; PMID 34512171, 28804541
- AGR2: ExTRI2; PMID 27764193, 21454516
- ALPP: ExTRI2 (3 up, 0 down); PMID 28688217, 37904190, 32733974
- CCN2: ExTRI2 (137 up, 24 down); PMID 32982313, 32313226, 34598306, 36274941, 32059976, 37429790, 24485923, 25909848 and 227 more
- CCNB1: ExTRI2 (4 up, 0 down); PMID 37762638, 10529754, 37196128, 30936457
- KIAA1755: ExTRI2; PMID 35355590
- TFAM: ExTRI2; PMID 34651186
- FGF2: ExTRI2 (4 up, 0 down); PMID 27073556, 34127812, 31963871
- MGLL: ExTRI2; PMID 25636199
- VCAM1: ExTRI2 (3 up, 0 down); PMID 30388809, 34648896, 36055128
- PTAFR: ExTRI2; PMID 35396533
- NF2: ExTRI2 (2 up, 0 down); PMID 37770003, 29249622, 26109050, 25727017, 29665674, 31062247, 22618028, 34058200
- TPI1: ExTRI2; PMID 36915794
- SLC2A3 (solute carrier family 2 member 3): ExTRI2 (4 up, 0 down); PMID 31131051, 32210629, 25751139, 29198914
- GPC3: ExTRI2; PMID 22098159, 27765911
- PKLR (pyruvate kinase L/R): ExTRI2; PMID 32828272
- MCM3: SIGNOR (2 up, 0 down); PMID 30224758
- PTPN11: ExTRI2; PMID 29699904
- MIR130A: ExTRI2 (3 up, 0 down); PMID 28831020, 28498815, 30565132, 30396996, 26272168
- FZD4 (frizzled class receptor 4): ExTRI2 (2 up, 0 down); PMID 37340863
- DCN: ExTRI2; PMID 37464382
- CD34: ExTRI2; PMID 37084487, 23038772
- CD163: ExTRI2; PMID 38031260
- RBMX: ExTRI2; PMID 34586722
- SPAG5: ExTRI2 (2 up, 0 down); PMID 33230261
- HK2: ExTRI2 (3 up, 0 down); PMID 28433696, 28945218, 30056064, 28963395
- GLUL: ExTRI2 (2 up, 0 down); PMID 34280391
- LMNA: ExTRI2; PMID 30218452, 36091449
- ATF4: ExTRI2; PMID 37591953
- SLTM (SAFB like transcription modulator): ExTRI2; PMID 33074854
- NOTCH3: ExTRI2 (3 up, 0 down); PMID 33781742, 36182796
- TET1: ExTRI2; PMID 35835915
- PLOD2 (procollagen-lysine,2-oxoglutarate 5-dioxygenase 2): ExTRI2; PMID 36632453
- CD47: ExTRI2 (2 up, 0 down); PMID 35229723, 34239692
- IFNG: ExTRI2; PMID 36576358
- NRG2: ExTRI2; PMID 25798835
- HMMR: ExTRI2 (2 up, 0 down); PMID 29682330, 31988250, 24367099, 27849604
- CDC25A: ExTRI2; PMID 25218593
- CXCL8 (C-X-C motif chemokine ligand 8): ExTRI2 (3 up, 0 down); PMID 36369000, 37269960, 37968341
- PSPH: ExTRI2; PMID 28931725
- LPCAT3: ExTRI2; PMID 37166352
- PITX3: ExTRI2; PMID 28831020
- MMP14: ExTRI2; PMID 24924170, 31610061, 37185904
- LAPTM4B: ExTRI2; PMID 37213231
- SCG2: ExTRI2; PMID 34905605
- SOCS3: ExTRI2 (2 up, 0 down); PMID 26679195
- FTL: ExTRI2 (4 up, 0 down); PMID 36889225, 34765600
- FOXC1: ExTRI2; PMID 26718006
- SFTPC: ExTRI2 (3 up, 0 down); PMID 36701989, 37996782, 34852269
- GLS: ExTRI2 (4 up, 0 down); PMID 37773303, 34958764, 29305935, 27548520
- AQP2: ExTRI2 (4 up, 0 down); PMID 36328098
- SIRT3: ExTRI2 (4 up, 0 down); PMID 31858862, 30816450
- HOXA3 (homeobox A3): ExTRI2 (2 up, 0 down); PMID 30975094
- ICAM1: ExTRI2 (2 up, 1 down); PMID 29794022, 36055128, 36921037, 38044289, 29540796
- NR3C1: ExTRI2; PMID 34689211
- ALDH1A1: ExTRI2 (3 up, 0 down); PMID 30349299, 35218575, 32596945
- WNT5A: ExTRI2 (8 up, 0 down); PMID 37340863, 33643710, 35478181, 33670622, 35053353, 36622276
- COL3A1: ExTRI2 (2 up, 0 down); PMID 34004031, 36562471
- SOX2: ExTRI2 (19 up, 5 down); PMID 29180467, 30467379, 30526858, 31444221, 28905448, 35864972, 21512031, 33172899 and 22 more
- CALM2: ExTRI2 (2 up, 0 down); PMID 34990589
- LINC01433: ExTRI2; PMID 31632054
- ODC1: ExTRI2; PMID 35177822
- GREB1: ExTRI2; PMID 31462641
- S1PR2 (sphingosine-1-phosphate receptor 2): ExTRI2; PMID 29903770
- CXCL5: ExTRI2 (2 up, 1 down); PMID 29682330, 26701088, 37922327, 35296440, 28360038
- SMARCD3: ExTRI2; PMID 29269485
- FOS: ExTRI2 (3 up, 0 down); PMID 21346147, 31831627
- PHLDA2: ExTRI2; PMID 37414748
- ACTA1: ExTRI2 (5 up, 1 down); PMID 37225012, 34552960, 38136638, 34658907, 32192225, 38075199, 30578787
- TBX5: ExTRI2; PMID 31494105, 31963871
- CD274: ExTRI2 (50 up, 3 down); PMID 29383103, 37752152, 36576358, 33162971, 37579880, 30396996, 32761300, 34202980 and 28 more
- PTK2 (protein tyrosine kinase 2): ExTRI2 (3 up, 0 down); PMID 31376525, 30055645, 32205868
- BMI1: ExTRI2 (2 up, 1 down); PMID 37312627, 26241672
- HAND1 (heart and neural crest derivatives expressed 1): ExTRI2; PMID 29269485
- MALAT1: ExTRI2 (7 up, 1 down); PMID 24468535, 31649319, 35922756, 37507527, 30531836, 32516736
- MITF: ExTRI2 (2 up, 0 down); PMID 25466249, 29545604
- PDGFC: ExTRI2; PMID 31505040
- IFITM3 (interferon induced transmembrane protein 3): ExTRI2; PMID 36928361
- LGALS9: ExTRI2; PMID 35271750
- TNNT2 (troponin T2, cardiac type): ExTRI2; PMID 34889103
- LMX1A: ExTRI2; PMID 28831020
- SLC7A11: ExTRI2 (8 up, 0 down); PMID 34664408, 36182901, 35979359, 36863160, 36920042
- ZBED5: ExTRI2; PMID 37080959
- AJUBA: ExTRI2; PMID 27627196, 25480985, 29682330, 29563341, 35278674
- S100A9: ExTRI2 (2 up, 0 down); PMID 31208368
- RRM2: ExTRI2, SIGNOR (4 up, 0 down); PMID 30224758, 29682330, 35583302, 35414789, 26902285
- THBS4: ExTRI2 (2 up, 0 down); PMID 27556512
- ASCL2 (achaete-scute family bHLH transcription factor 2): ExTRI2 (4 up, 0 down); PMID 29312609
- AMOTL1: ExTRI2 (3 up, 3 down); PMID 36077170, 26806348, 22558212, 25373897
- BRD4: ExTRI2; PMID 36162600
- EPHA3: ExTRI2 (3 up, 0 down); PMID 35264657
- ITGB6: ExTRI2; PMID 35593740
- ARHGAP29: ExTRI2; PMID 28538170, 29682330, 33125156
- AKT1: ExTRI2 (16 up, 3 down); PMID 31833156, 31863533, 29762852, 35212453, 30134988, 36285485, 32816106, 30025876 and 14 more
- LOX: ExTRI2 (4 up, 0 down); PMID 31185211, 29766649, 36579645, 32623954
- BDNF: ExTRI2 (3 up, 0 down); PMID 37494380, 30121256
- TUBB: SIGNOR (2 up, 0 down); PMID 30224758
- PTGS2: ExTRI2 (15 up, 9 down); PMID 27216189, 35619099, 26994820, 29037225, 28642262, 32747557, 30315101, 27864128 and 6 more
- CRIM1: ExTRI2 (3 up, 0 down); PMID 26653968, 33085740
- SORBS3: ExTRI2; PMID 35822241
- FASN: ExTRI2 (2 up, 0 down); PMID 35216681, 30821074
- INF2: ExTRI2; PMID 30267803
- DLC1: ExTRI2 (2 up, 0 down); PMID 31964713
- DSPP: ExTRI2 (3 up, 0 down); PMID 28688217, 38184457
- CDK2: ExTRI2; PMID 33059240, 25218593
- L1CAM: ExTRI2 (2 up, 0 down); PMID 30618636
- IQGAP1: ExTRI2; PMID 10553578
- IL1B: ExTRI2 (5 up, 1 down); PMID 31145543, 37781614, 31505040, 32761300, 34647005, 32451556
- HBEGF: ExTRI2; PMID 29682330, 25798835
- RAD51: ExTRI2 (2 up, 0 down); PMID 32830515, 31235595
- SIRT1: ExTRI2; PMID 29436693
- CNN1: ExTRI2; PMID 34755530
- FOXM1: ExTRI2 (15 up, 1 down); PMID 36620877, 36822170, 22286761, 33797701, 26299613, 32794202, 30909436, 35358489 and 9 more
- BGLAP: ExTRI2 (3 up, 2 down); PMID 10228168, 28688217, 12952188, 31268774, 30618072, 14765127, 30496783, 37310722
- FAP: ExTRI2; PMID 35945422
- FOXD1 (forkhead box D1): ExTRI2 (3 up, 0 down); PMID 30933975
- RMRP (RNA component of mitochondrial RNA processing endoribonuclease): ExTRI2 (2 up, 0 down); PMID 26415221
- BCL2: ExTRI2 (10 up, 3 down); PMID 30320399, 31003773, 35611809, 33963173, 30046369, 32210629, 26977530, 27807512 and 8 more
- MIR215: ExTRI2 (2 up, 0 down); PMID 37071897
- TWIST1: ExTRI2 (6 up, 1 down); PMID 24831012, 29306996, 29017577, 30644438, 30531836, 30771899
- PXN: ExTRI2; PMID 37173390
- TBC1D2: ExTRI2; PMID 31416916
- FGF1: ExTRI2 (2 up, 0 down); PMID 34362881, 31963871
- CTSK: ExTRI2; PMID 31610061
- MYOD1: ExTRI2; PMID 25959868, 28589555
- ROCK2: ExTRI2 (4 up, 0 down); PMID 28686514, 35092120
- WNT2 (Wnt family member 2): ExTRI2; PMID 37930731
- SNHG1: ExTRI2; PMID 30323965
- NMU: ExTRI2; PMID 31575084
- CXCL2: ExTRI2; PMID 37968341
- PTGES: ExTRI2 (3 up, 0 down); PMID 31378107, 37916416
- KIF4A (kinesin family member 4A): ExTRI2 (4 up, 0 down); PMID 34003522, 37039264
- STAT3: ExTRI2 (12 up, 2 down); PMID 36748373, 32750359, 34463254, 29298775, 32502546, 28320873, 32589311, 30342005 and 3 more
- ACSL4 (acyl-CoA synthetase long chain family member 4): ExTRI2 (5 up, 1 down); PMID 37022980, 35800779, 37893066, 31341276, 37541340
- FOXL2: ExTRI2; PMID 28637242
- VEGFA: ExTRI2 (19 up, 5 down); PMID 31518897, 32776826, 30342005, 32502546, 35937460, 29422766, 27073556, 37774941 and 8 more
- THBS1: ExTRI2 (2 up, 0 down); PMID 30055645, 32561850, 37858109
- CDC6: SIGNOR (2 up, 0 down); PMID 30224758
- PDGFRB: ExTRI2 (8 up, 0 down); PMID 33753119, 27556512, 37549826
- TNFRSF11B: ExTRI2 (3 up, 0 down); PMID 36343919, 31642068
- NDRG1: ExTRI2; PMID 35459269
- MEN1: ExTRI2; PMID 33670622
- SOD2: ExTRI2 (4 up, 0 down); PMID 35709329, 31690112, 24525530
- CCL7: ExTRI2; PMID 37886538
- SLC6A6 (solute carrier family 6 member 6): ExTRI2; PMID 38031260
- ABCG2 (ATP binding cassette subfamily G member 2 (JR blood group)): ExTRI2 (4 up, 0 down); PMID 27911857, 31810002
- SMARCA4: ExTRI2; PMID 28212550
- GAB2: ExTRI2 (2 up, 0 down); PMID 28202507
- UCHL3: ExTRI2; PMID 36813921
- DDR1: ExTRI2 (2 up, 0 down); PMID 35562016
- CREB1: ExTRI2 (2 up, 0 down); PMID 28857442, 27527859, 34855209
- SATB2: ExTRI2 (2 up, 0 down); PMID 36598364, 32170161
- LPAR3: ExTRI2; PMID 26440309
- RUNX2 (RUNX family transcription factor 2): ExTRI2 (14 up, 5 down); PMID 33045251, 23527718, 28688217, 30526677, 34620239, 30618072, 36282910, 31327805 and 14 more
- MET: ExTRI2 (4 up, 0 down); PMID 34795238, 37015940, 33087321
- TGFBR3: ExTRI2; PMID 30382077
- TIMP1: ExTRI2; PMID 31505040
- SERPINE1: ExTRI2 (4 up, 0 down); PMID 33367928, 36327619, 25502501, 34012279
- CDCA5: SIGNOR (2 up, 0 down); PMID 30224758
- MFAP5: ExTRI2; PMID 26173433, 35240498, 30031758
- KRAS: ExTRI2; PMID 28241877, 37300688
- GLI1: ExTRI2 (3 up, 1 down); PMID 33149604, 31957872, 34362881, 25111861
- GINS1: SIGNOR (2 up, 0 down); PMID 30224758
- BIRC5: ExTRI2 (11 up, 3 down); PMID 37429790, 26363011, 27718125, 36806444, 22886419, 33737385, 38020290, 35996148 and 12 more
- IL6: ExTRI2 (22 up, 0 down); PMID 31299894, 34132362, 37800725, 37269960, 32847981, 37877098, 26671411, 36055128 and 13 more
- LGR5: ExTRI2 (3 up, 0 down); PMID 36288272, 35927987, 29396428, 33472949, 36959122
- FOXP3: ExTRI2; PMID 29907586
- TP53: ExTRI2 (6 up, 3 down); PMID 28105206, 23760493, 27717875, 34415667, 18617895, 34257565, 37996782, 36188539 and 1 more
- NUAK2: ExTRI2 (4 up, 0 down); PMID 37429790, 30446657, 33526450, 30158528
- DLK1: ExTRI2 (2 up, 0 down); PMID 33295098, 28964793
- SRGN: ExTRI2; PMID 32292495
- HSPA5: ExTRI2; PMID 33268949
- NES: ExTRI2 (2 up, 0 down); PMID 28834610
- BMP2: ExTRI2 (2 up, 1 down); PMID 33382197, 33634492, 35413538, 27381227
- PSMD10: ExTRI2; PMID 26015398
- PGLS: ExTRI2 (3 up, 0 down); PMID 35149670
- EN1: ExTRI2; PMID 33888614
- ECT2: ExTRI2 (2 up, 0 down); PMID 33501895, 37549045, 26933062
- IL11: ExTRI2 (3 up, 0 down); PMID 31299894, 29109792
- LDHD: ExTRI2; PMID 37582812
- UCA1: ExTRI2; PMID 29510195, 24648515
- KIF23: ExTRI2, SIGNOR (4 up, 0 down); PMID 30224758, 37549045, 36585863
- RAPGEF3: ExTRI2 (5 up, 0 down); PMID 31255721
- TRPC6: ExTRI2; PMID 36206825
- ADM: ExTRI2; PMID 37353497
- RAC1: ExTRI2; PMID 35422412
- AFP: ExTRI2 (2 up, 0 down); PMID 21391223, 21076472, 32085552, 28964793
- CIAPIN1: ExTRI2; PMID 27405729
- TBX1: ExTRI2; PMID 27184927
- TGFB1: ExTRI2 (10 up, 0 down); PMID 34132362, 36317529, 24108406, 32647339, 30341888, 32323813, 37039817, 37382248 and 9 more
- ARSD: ExTRI2; PMID 34725332
- MMP7: ExTRI2 (3 up, 0 down); PMID 26344692
- TEAD1: ExTRI2, GOA (12 up, 0 down); PMID 20123905, 30362580, 28834539, 28071680, 26977530, 25175178, 31768477, 27288457 and 5 more
- COL5A2: ExTRI2; PMID 36579645
- NUAK1: ExTRI2; PMID 35320001
- MYOG: ExTRI2; PMID 28356344
- CAT: ExTRI2 (4 up, 0 down); PMID 24525530, 31690112, 35709329
- RANBP1: ExTRI2; PMID 34615998
- MUC5AC: ExTRI2 (2 up, 0 down); PMID 36822170, 35092120
- IL17A: ExTRI2; PMID 35776890
- MYC: ExTRI2 (39 up, 6 down); PMID 32313226, 27793648, 33650651, 23994632, 25087998, 29669762, 31990045, 31068306 and 37 more
- CCNE2: ExTRI2; PMID 31455378
- IL33: ExTRI2; PMID 34132780, 36852589
- SP7: ExTRI2 (2 up, 0 down); PMID 36282910, 35413538
- POU5F1: ExTRI2 (12 up, 1 down); PMID 28245464, 37903793, 34586448, 33472949, 31220448, 35718982, 35172140, 35356283 and 5 more
- PLAU: ExTRI2; PMID 30382077
- PLCB4: ExTRI2 (3 up, 0 down); PMID 27559111, 28212550
- TNF (tumor necrosis factor): ExTRI2 (7 up, 1 down); PMID 31610032, 31505040, 36093484, 32253273, 31518341, 33123172, 30629753, 36336232
- PHGDH: ExTRI2; PMID 38183459
- UHRF1: ExTRI2; PMID 33867842
- EDN1 (endothelin 1): ExTRI2 (2 up, 0 down); PMID 32860850, 25101858, 31324767, 24913676, 37462016
- DHH: ExTRI2; PMID 28637242
- NOX4: ExTRI2 (2 up, 0 down); PMID 26555261
- BECN1: ExTRI2 (2 up, 0 down); PMID 37832834, 37062801, 28804541
- CTNNB1 (catenin beta 1): ExTRI2 (25 up, 3 down); PMID 33000236, 29115373, 35404538, 30718597, 31990045, 33236141, 29396428, 36617748 and 23 more
- ITCH: ExTRI2 (2 up, 0 down); PMID 18701449
- ITGB2: ExTRI2 (4 up, 0 down); PMID 22632819, 29669796
- ANGPT1: ExTRI2; PMID 29934496
- PRIM1: ExTRI2; PMID 37741096
- PAX2 (paired box 2): ExTRI2; PMID 26321142
- FTH1: ExTRI2 (2 up, 1 down); PMID 36182901, 34765600, 36374802, 35979359
- AXIN2 (axin 2): ExTRI2; PMID 35021086
- AR: ExTRI2; PMID 28230103
- SLC35B4: ExTRI2; PMID 31175271
- CEP55: ExTRI2 (2 up, 0 down); PMID 37381005
- HSPA12B: ExTRI2; PMID 32790647
- ERBB2: ExTRI2 (5 up, 0 down); PMID 34309973, 24558021, 30025876, 36476495
- ENO1: ExTRI2; PMID 36915794
- KLF5: ExTRI2 (5 up, 1 down); PMID 22632819, 29312609, 25170806, 34466790
- CHCHD2 (coiled-coil-helix-coiled-coil-helix domain containing 2): ExTRI2 (2 up, 0 down); PMID 36477358
- SLIT2: ExTRI2 (2 up, 0 down); PMID 25336744
- MAD2L1: ExTRI2; PMID 30936457
- CDK6: ExTRI2 (7 up, 0 down); PMID 37429790, 37872167, 29682330, 23576552, 34415667, 32482863, 30537512, 30563933 and 1 more
- CCBE1: ExTRI2 (3 up, 0 down); PMID 36781122
- SPARC: ExTRI2; PMID 31352078
- ST6GAL1: ExTRI2; PMID 31076566, 34745942
- RBPJ: ExTRI2; PMID 28923841
- SCD: ExTRI2; PMID 35216681
- IL4 (interleukin 4): ExTRI2 (2 up, 0 down); PMID 28241877, 35092120
- IL13: ExTRI2; PMID 35092120
- H19: ExTRI2 (3 up, 0 down); PMID 26163939, 24141783
- MSL2: ExTRI2; PMID 28608964
- TEAD2: ExTRI2, GOA (4 up, 0 down); PMID 35022896, 37414748, 20368466, 25973055
- USP10: ExTRI2; PMID 34251583
- PIEZO1: ExTRI2 (3 up, 2 down); PMID 32985688, 35464728, 34454425, 35988445
- EGF: ExTRI2; PMID 24860833, 28492365
- USP49 (ubiquitin specific peptidase 49): ExTRI2; PMID 35318441
- ANKRD1: ExTRI2 (11 up, 2 down); PMID 36077170, 23942117, 28951205, 25502757, 29179447, 27671657, 34315490, 37349820 and 18 more
- BUB1B: ExTRI2; PMID 25605730
- CHGA: ExTRI2; PMID 34905605
- MKI67: ExTRI2; PMID 30467379
- AMOTL2: ExTRI2 (2 up, 1 down); PMID 38020290, 34515990, 35698637
- ITGA3: ExTRI2; PMID 33421513
- CDK4: ExTRI2 (2 up, 0 down); PMID 31801948, 35017464
- SLC7A5: ExTRI2 (3 up, 0 down); PMID 26611634, 26389641
- HELLS: ExTRI2 (2 up, 0 down); PMID 31541170, 24892549
- S100A6: ExTRI2 (3 up, 0 down); PMID 33197444
- SMAD2: ExTRI2; PMID 24108406, 30771899
- PHF6: ExTRI2; PMID 36967443
- ACTA2: ExTRI2 (3 up, 1 down); PMID 34087241, 34755530, 36210705, 35772663, 31669305, 32592332
- IRS1: ExTRI2; PMID 27293994
- MYH9: ExTRI2; PMID 32816614
- PIWIL1: ExTRI2; PMID 26143992
- CLSPN: ExTRI2; PMID 34431466
- TGFB2: ExTRI2 (4 up, 0 down); PMID 36150241, 31505040, 36579645, 25290150, 26625714
- ADAMTS1: ExTRI2; PMID 36077170
- IL15: ExTRI2; PMID 29109792
- PROM1 (prominin 1): ExTRI2 (3 up, 0 down); PMID 27034169, 33519935, 36283963, 31220448, 26241672
- MMP9: ExTRI2 (3 up, 0 down); PMID 23298489, 23527718, 26921249
- MIR152: ExTRI2 (2 up, 0 down); PMID 29358670
- ABCB1 (ATP binding cassette subfamily B member 1): ExTRI2; PMID 31540262
- PTGER4: ExTRI2; PMID 27864128
- CAPN2: ExTRI2; PMID 37173390
- PPP3CA: ExTRI2 (50 up, 13 down); PMID 25909848, 23942117, 26923924, 27671657, 32013974, 32994166, 29575527, 25502757 and 116 more
- HMGCS1: ExTRI2 (2 up, 0 down); PMID 34611127
- DMRT1: ExTRI2; PMID 28637242
- SIX2 (SIX homeobox 2): ExTRI2; PMID 26321142
- CSF1: ExTRI2 (2 up, 0 down); PMID 34521992, 35930670
- LIF: ExTRI2; PMID 31928884, 31916327
- EREG: ExTRI2; PMID 28492365, 29129684
- MAP2K7: ExTRI2; PMID 29104479
- OTX1: ExTRI2 (3 up, 0 down); PMID 36928361
- CYP26A1: ExTRI2; PMID 33472949
- SNAI2: ExTRI2 (20 up, 1 down); PMID 37429790, 29700328, 32355518, 35449153, 24831012, 21512031, 31801948, 34885061 and 9 more
- CHAT: ExTRI2; PMID 36048538
- ADAMTS5: ExTRI2; PMID 34434966, 37184045
- FOSL1: ExTRI2 (6 up, 0 down); PMID 37141146, 21708480
- SMAD3: ExTRI2 (4 up, 1 down); PMID 34338295, 34765560, 29695252, 26695440
- WNT16: ExTRI2; PMID 29562208
- BBC3: ExTRI2 (2 up, 0 down); PMID 17889669, 33193095
- CD44: ExTRI2 (6 up, 0 down); PMID 27773750, 29649630, 33455169, 32481659, 30456802, 37806457
- ZEB2: ExTRI2; PMID 25115923
- PFKFB3 (6-phosphofructo-2-kinase/fructose-2,6-biphosphatase 3): ExTRI2 (3 up, 0 down); PMID 33400016, 28963395, 34303764
- SESN2 (sestrin 2): ExTRI2 (2 up, 0 down); PMID 37591953
- CCNB2: ExTRI2; PMID 30936457
- ARHGAP1: ExTRI2; PMID 37443829
- FSTL3: ExTRI2, SIGNOR (4 up, 0 down); PMID 23038772, 34395416
- ATL1: ExTRI2; PMID 35420780, 35598770
- PDGFB: ExTRI2 (5 up, 1 down); PMID 30397177, 27556512, 33057010, 29018944
- EGR1: ExTRI2; PMID 36921037, 37188478
- NPHS2: ExTRI2; PMID 26015453
- PIK3CB: ExTRI2 (2 up, 0 down); PMID 28756200, 25249570
- IL6ST: ExTRI2; PMID 28130546
- MIR506 (microRNA 506): ExTRI2; PMID 30907227
- STRA8: ExTRI2; PMID 34036812
- PMP22: ExTRI2; PMID 27288457
- RSPO1: ExTRI2; PMID 28637242
- GATA3: ExTRI2; PMID 37295962
- JAG1: ExTRI2 (10 up, 2 down); PMID 30112068, 26253400, 23419361, 29682330, 36706917, 27832779, 28923841, 25955651
- TEAD4: ExTRI2 (4 up, 0 down); PMID 28834539, 33571486, 30051771, 35022896, 23542177
- PDE4D: ExTRI2; PMID 35597479
- DICER1: ExTRI2; PMID 24324261
- VDR: ExTRI2 (4 up, 0 down); PMID 31941599
- CD24: ExTRI2; PMID 35420780, 29316250
- NGF: ExTRI2; PMID 36100154
- SNHG14: ExTRI2; PMID 37300688
- PVT1: ExTRI2; PMID 35820706, 31601234
- MIEF1: ExTRI2 (2 up, 0 down); PMID 30875659
- TGFA (transforming growth factor alpha): ExTRI2; PMID 26417066
- PTCH1: ExTRI2; PMID 22659622
- ANG: ExTRI2; PMID 35931736
- NEDD4L: ExTRI2 (2 up, 0 down); PMID 37541340
- DDX4: ExTRI2 (2 up, 0 down); PMID 28245464
- AURKB: ExTRI2; PMID 37549045
- PINK1: ExTRI2; PMID 37817437
- IGF1: ExTRI2 (2 up, 0 down); PMID 37081542
- CXCL10: ExTRI2 (2 up, 0 down); PMID 35593740, 29018944
- BMP4: ExTRI2, SIGNOR (5 up, 0 down); PMID 23038772, 28052036, 31397922, 37876440
- CNBP: ExTRI2; PMID 35216681
- BIRC3 (baculoviral IAP repeat containing 3): ExTRI2; PMID 21381034, 31766357
- CCNA2: ExTRI2, SIGNOR (12 up, 1 down); PMID 30224758, 31731760, 24485923, 37191840, 26691213, 24726915, 33398723, 32482863 and 4 more
- NFE2L2: ExTRI2 (3 up, 0 down); PMID 38154547, 29248722
- TFRC: ExTRI2 (4 up, 0 down); PMID 36889225, 33863873, 31341276, 34765600
- SKP2: ExTRI2 (4 up, 0 down); PMID 33707306, 35685435, 28673931, 28486106
- TXN2 (thioredoxin 2): ExTRI2; PMID 27812538
- SOX9: ExTRI2, Pavlidis2021 (14 up, 5 down); PMID 29511023, 24906622, 30401982, 30511395, 34793870, 31796534, 31042012, 35996148 and 10 more
- SFN: ExTRI2, IntAct; PMID 25670079, 27073720

Regulator: YAP1 (Yes1 associated transcriptional regulator)
